Other amino acid metabolism in Limosilactobacillus fermentum ATCC 14931
Subsystem of Koduru2022 - Lactobacillus fermentum ATCC 14931 (BioModels MODEL2210190004), a genome-scale metabolic model of Limosilactobacillus fermentum ATCC 14931. It holds 7 reactions and 6 genes.

reaction | equation | compartment | EC | gene rule | PMID
ALAR: alanine racemase | L-Alanine ⇌ D-Alanine | cytoplasm | 5.1.1.1 | COBRAProtein87 | -
ALAALAr: D alanine D alanine ligase reversible | 2 D-Alanine + ATP ⇌ ADP + D-Alanyl-D-alanine + H+ + Phosphate | cytoplasm | 6.3.2.4 | COBRAProtein86 | -
ALALAC: D-alanine-D-lactate ligase (reversible) | D-Alanine + ATP + D-Lactate ⇌ ADP + D-Alanyl-D-lactate + Phosphate | cytoplasm | 6.1.2.1 | COBRAProtein86 | -
GLUR: glutamate racemase | D-Glutamate ⇌ L-Glutamate | cytoplasm | 5.1.1.3 | COBRAProtein262 | -
APAT2: 4-aminobutyrate aminotransferase | 2-Oxoglutarate + beta-Alanine ⇌ L-Glutamate + Malonate semialdehyde | cytoplasm | 2.6.1.19 | COBRAProtein45 | -
UAMAS: UDP-N-acetylmuramoyl-L-alanine synthetase | L-Alanine + ATP + UDP-N-acetylmuramate → ADP + H+ + Phosphate + UDP-N-acetylmuramoyl-L-alanine | cytoplasm | 6.3.2.8 | COBRAProtein490 | -
UAMAGS: UDP-N-acetylmuramoyl-L-alanyl-D-glutamate synthetase | ATP + D-Glutamate + UDP-N-acetylmuramoyl-L-alanine → ADP + H+ + Phosphate + UDP-N-acetylmuramoyl-L-alanyl-D-glutamate | cytoplasm | 6.3.2.9 | COBRAProtein489 | -

Genes: COBRAProtein86, COBRAProtein87, COBRAProtein262, COBRAProtein489, COBRAProtein490, COBRAProtein45